Polypeptide chain elongation in Staphylococcus aureus (strain MRSA252)

Class: Protein biosynthesis

Member: Elongation factor P, gene efp (SAR1606), UniProt Q6GGH0
  Location: Cytoplasm
  Function: Involved in peptide bond synthesis. Stimulates efficient translation and peptide-bond synthesis on native or reconstituted 70S ribosomes in vitro. Probably functions indirectly by altering the affinity of the ribosome for aminoacyl-tRNA, thus increasing their reactivity as acceptors for peptidyl transferase.
  Evidence for the pathway: by sequence model
